a quinone + FADH2 = a quinol + FAD + H(+)
Rhea reaction RHEA:86659

Participants:
- a quinone [1,4-benzoquinones]: CHEBI:132124; formula C6O2R4, charge 0; SMILES [1*]C1=C([2*])C(=O)C([3*])=C([4*])C1=O
- FADH2 [FADH2(2−)]: CHEBI:58307; formula C27H33N9O15P2, charge -2; SMILES Cc1cc2c(cc1C)N(C[C@H](O)[C@H](O)[C@H](O)COP(=O)([O-])OP(=O)([O-])OC[C@H]1O[C@@H](n3cnc4c(N)ncnc43)[C@H](O)[C@@H]1O)c1[nH]c(=O)[nH]c(=O)c1N2
- a quinol [hydroquinones]: CHEBI:24646; formula C6H2O2R4, charge 0; SMILES [1*]c1c([2*])c(O)c([3*])c([4*])c1O
- FAD [FAD(3−)]: CHEBI:57692; formula C27H30N9O15P2, charge -3; SMILES Cc1cc2nc3c(=O)[n-]c(=O)nc-3n(C[C@H](O)[C@H](O)[C@H](O)COP(=O)([O-])OP(=O)([O-])OC[C@H]3O[C@@H](n4cnc5c(N)ncnc54)[C@H](O)[C@@H]3O)c2cc1C
- H(+) [hydron]: CHEBI:15378; formula H, charge 1; SMILES [H+]
Reaction SMILES (left to right): [1*]C1=C([2*])C(=O)C([3*])=C([4*])C1=O.CC1=CC2=C(C=C1C)N(C[C@H](O)[C@H](O)[C@H](O)COP(=O)([O-])OP(=O)([O-])OC[C@H]1O[C@@H](N3C=NC4=C3N=CN=C4N)[C@H](O)[C@@H]1O)C1=C(N2)C(=O)NC(=O)N1>>[1*]C1=C(O)C([4*])=C([3*])C(O)=C1[2*].CC1=CC2=C(C=C1C)N(C[C@H](O)[C@H](O)[C@H](O)COP(=O)([O-])OP(=O)([O-])OC[C@H]1O[C@@H](N3C=NC4=C3N=CN=C4N)[C@H](O)[C@@H]1O)C1=NC(=O)[N-]C(=O)C1=N2.[H+]
Status: approved, chemically balanced.
Cross-references: MetaCyc RXN-20072

Enzymes curated in Swiss-Prot (3 proteins, 3 organisms):
- Acinetobacter baylyi (strain ATCC 33305 / BD413 / ADP1): tcuB, FADH2:quinone oxidoreductase TcuB (Q6FC21; by similarity)
- Escherichia coli: citB, Citrate utilization protein B (P05853; by similarity)
- Salmonella typhimurium (strain LT2 / SGSC1412 / ATCC 700720): tcuB, FADH2:quinone oxidoreductase TcuB (P37463; curator inference; PMID:17630784)

Literature: PMID:17630784
